Curated chemical-gene interactions, Comparative Toxicogenomics Database
Organism: Rattus norvegicus

The compound binds to protein:
- Hrh1 (PMID 11927170)

The compound results in decreased activity of protein:
- Hrh1 (PMID 21276809)

Interactions in context:
- 8-fluoro-12-(4-methylpiperazin-1-yl)-6H-(1)benzothieno(2,3-b)(1,5)benzodiazepine inhibits the reaction [the compound binds to HRH1 protein] (PMID 11927170)
- the compound binds to and results in decreased activity of HRH1 protein (PMID 11640976, 19215234, 9832392)
- [the compound binds to and results in decreased activity of HRH1 protein] which results in decreased susceptibility to clobenpropit (PMID 16488453)
- the compound inhibits the reaction [[Histamine binds to and results in increased activity of HRH1 protein] which results in decreased susceptibility to Scopolamine] (PMID 19215234)
- the compound inhibits the reaction [[Histamine binds to and results in increased activity of HRH1 protein] which results in increased expression of NGF protein] (PMID 15167971)
- Tacrine inhibits the reaction [the compound binds to HRH1 protein] (PMID 2606156)
- Toluene 2,4-Diisocyanate promotes the reaction [the compound binds to HRH1 protein] (PMID 15513549)
- [the compound co-treated with Famotidine co-treated with ciproxifan] inhibits the reaction [Histamine results in increased expression of NTF3 protein] (PMID 21276809)
- [the compound co-treated with Famotidine] inhibits the reaction [Histamine results in increased expression of NTF3 protein] (PMID 21276809)
- the compound inhibits the reaction [Histamine results in increased expression of NTF3 protein] (PMID 21276809)

Compound: Pyrilamine (MeSH D011738)
